Reaction: H2O + cis-Permethrin <-> 3-Phenoxybenzyl alcohol + cis-Dichlorochrysanthemic acid (SABIO-RK)

Homo sapiens: carboxylesterase (EC 3.1.1.1).
  H2O + cis-Permethrin => 3-Phenoxybenzyl alcohol + cis-Dichlorochrysanthemic acid; rate law Michaelis-Menten; pH 7.4, 37 °C; concentration(unknown compound) 0.5 mg/ml, Vmax 3.333e-10 ± 3.333e-11 mol s^-1 g^-1, Km(cis-Permethrin) 2.49e-06 ± 2.14e-06 M, concentration(cis-Permethrin) 5e-06 to 0.0001 M
Mus musculus: carboxylesterase (EC 3.1.1.1).
  H2O + cis-Permethrin => 3-Phenoxybenzyl alcohol + cis-Dichlorochrysanthemic acid; rate law Michaelis-Menten; pH 7.4, 37 °C; concentration(unknown compound) 0.5 mg/ml, Km(cis-Permethrin) 4.15e-05 ± 2.555e-05 M, concentration(cis-Permethrin) 5e-06 to 0.0001 M, Vmax 3.333e-10 ± 1e-10 mol s^-1 g^-1
Rattus norvegicus: carboxylesterase (EC 3.1.1.1).
  cis-Permethrin + H2O => cis-Dichlorochrysanthemic acid + 3-Phenoxybenzyl alcohol; rate law Michaelis-Menten; pH 7.4, 37 °C; Km(cis-Permethrin) 1.93e-06 ± 9.6e-07 M, kcat 0.004 ± 0.0001667 s^-1, kcat/Km(cis-Permethrin) 2067 M^-1 s^-1, concentration(unknown compound) 0.004 to 0.1 mg/ml, concentration(cis-Permethrin) 5e-06 to 0.0001 M
  H2O + cis-Permethrin => cis-Dichlorochrysanthemic acid + 3-Phenoxybenzyl alcohol; rate law Michaelis-Menten; pH 7.4, 37 °C; concentration(cis-Permethrin) 5e-06 to 0.0001 M, kcat/Km(cis-Permethrin) 1075 M^-1 s^-1, kcat 0.005333 ± 0.0001667 s^-1, concentration(unknown compound) 0.004 to 0.1 mg/ml, Km(cis-Permethrin) 4.96e-06 ± 1.83e-06 M
  cis-Permethrin + H2O => 3-Phenoxybenzyl alcohol + cis-Dichlorochrysanthemic acid; rate law Michaelis-Menten; pH 7.4, 37 °C; concentration(unknown compound) 0.5 mg/ml, Km(cis-Permethrin) 3.078e-05 ± 9.25e-06 M, Vmax 1.667e-09 ± 1.667e-10 mol s^-1 g^-1, concentration(cis-Permethrin) 5e-06 to 0.0001 M
Sphingobium wenxiniae: pyrethroid hydrolase (EC 3.1.1.88), pytH (C0LA90). Source: Cloning of a novel pyrethroid-hydrolyzing carboxylesterase gene from Sphingobium sp. strain JZ-1 and characterization of the gene product (PMID 19581484).
  H2O + cis-Permethrin => 3-Phenoxybenzyl alcohol + cis-Dichlorochrysanthemic acid; rate law Michaelis-Menten; recombinant; pH 7.5, 37 °C; Km(cis-Permethrin) 6.5e-08 ± 3e-09 M, kcat 3 ± 0.13 s^-1, kcat/Km(cis-Permethrin) 4.615e+07 ± 1.92e+06 M^-1 s^-1